A human disease entry

Genes
- CDKN1C (cyclin dependent kinase inhibitor 1C)
- IGF2 (insulin like growth factor 2)
- KCNQ10T1 (GeneID 10984)

The disease described above: Beckwith-Wiedemann syndrome
KEGG disease H00713
Category: Congenital malformation

Beckwith-Wiedemann syndrome (BWS) is an imprinting disorder characterized by overgrowth, tumor predisposition, and congenital malformations. It is associated with genetic or epigenetic abnormalities in a cluster of imprinted genes found within a genomic region of approximately one megabase on chromosome 11p15. The imprinted region 11p15 is separated into two domains, with each domain regulated by a functionally independent imprinting control regions (ICR). The centromeric ICR2 regulates the expression of CDKN1C, KCNQ1, and further genes. The majority of cases of BWS show hypomethylation in the ICR2 or mutations in the ICR2-regulated CDKN1C gene. In intron 10 of the KCNQ1 locus, the untranslated KCNQ1OT1 RNA is encoded. KCNQ10T1 is expressed by the paternal allele and probably represses realization of the CDKN1C gene. In the telomeric ICR1, hypermethylation of the H19 promoter and loss of imprinting of IGF2 have been reported in a small fraction of patients with BWS. A few BWS cases could be related to NSD1 deletions or mutations.

Classification
- Human diseases in ICD-11 classification > 20 Developmental anomalies > Multiple developmental anomalies or syndromes > LD2C  Overgrowth syndromes

Comment
- BWS and the growth retardation disorder Russell-Silver syndrome [DS:H00713] present two genetically and clinically opposite clinical pictures.

Cross-references
- ICD-11: LD2C
- MeSH: D001506
- OMIM: 130650

References
- Choufani S et al. Beckwith-Wiedemann syndrome. Am J Med Genet C Semin Med Genet 154C:343-54 (2010) doi:10.1002/ajmg.c.30267
- Weksberg R et al. Beckwith-Wiedemann syndrome demonstrates a role for epigenetic control of normal development. Hum Mol Genet 12 Spec No 1:R61-8 (2003) doi:10.1093/hmg/ddg067
- Eggermann T. Silver-Russell and Beckwith-Wiedemann syndromes: opposite (epi)mutations in 11p15 result in opposite clinical pictures. Horm Res 71 Suppl 2:30-5 (2009) doi:10.1159/000192433
- Nativio R et al. Disruption of genomic neighbourhood at the imprinted IGF2-H19 locus in Beckwith-Wiedemann syndrome and Silver-Russell syndrome. Hum Mol Genet 20:1363-74 (2011) doi:10.1093/hmg/ddr018
- Baujat G et al. Paradoxical NSD1 mutations in Beckwith-Wiedemann syndrome and 11p15 anomalies in Sotos syndrome. Am J Hum Genet 74:715-20 (2004) doi:10.1086/383093
